Auxin signalling

Organism: Oryza sativa
Source: Plant Reactome R-OSA-5608118; GO: auxin-activated signaling pathway (GO:0009734)

Auxin perception and signaling
Evidence (PubMed): 24004572, 24706860, 19825657, 17408882, 22253868, 16200395, 25646447, 24578577, 24978644, 24450654, 20053306

Part of: Regulation of seed size; Hormone signaling, transport, and metabolism

Steps, following the curated links (steps without a link are placed after those that make their inputs):

Reaction 1: IAA/ABP1
Reaction: IAA + ABP1 (LOC_Os12g34460) (Os12g0529400) => IAA/ABP1
Location: plasma membrane
Where:
  IAA = indole-3-acetic acid
  IAA/ABP1 = complex of ABP1 (LOC_Os12g34460) (Os12g0529400), IAA

Reaction 2: IAA/ABP1/SKU5_CBP1
Reaction: IAA/ABP1 + SKU5_CBP1 => IAA/ABP1/SKU5_CBP1
Location: plasma membrane
Where:
  SKU5_CBP1 = any of SKU5/CBP1 (LOC_Os10g36390), SKU5/CBP1 (LOC_Os06g01490) (OsI_21286), SKU5/CBP1 (LOC_Os08g05820)
  IAA/ABP1/SKU5_CBP1 = complex of IAA/ABP1, SKU5_CBP1

Reaction 3: IAA/ABP release
Reaction: IAA/ABP1/SKU5_CBP1 [plasma membrane] => IAA/ABP1 [cytosol]

Reaction 4: ROP activation
Reaction: ROP6 like-GDP => ROP6 like-GTP
Location: cytosol
Activated by: SPK1 like (LOC_Os03g21080) (Os03g0328000)
Where:
  ROP6 like-GDP = any of ROP-GDP (LOC_Os02g02840-GDP), ROP-GDP (LOC_Os02g58730-GDP)
  ROP-GDP (LOC_Os02g02840-GDP) = complex of ROP 6 like (LOC_Os02g02840) (RAC6), GDP
  ROP-GDP (LOC_Os02g58730-GDP) = complex of ROP 6 Like (LOC_Os02g58730) (RAC5), GDP
  ROP6 like-GTP = any of ROP-GTP (LOC_Os02g02840-GTP), ROP-GTP (LOC_Os02g58730-GTP)
  ROP-GTP (LOC_Os02g02840-GTP) = complex of ROP 6 like (LOC_Os02g02840) (RAC6), GTP
  ROP-GTP (LOC_Os02g58730-GTP) = complex of ROP 6 Like (LOC_Os02g58730) (RAC5), GTP

Reaction 5: RIC activation
Outputs: activated RIC like
Location: cytosol
Activated by: ROP6 like-GTP
Activation of RIC by interacting with ROP-GTP
Where:
  activated RIC like = any of RIC like (LOC_Os02g56580), RIC1 like (LOC_Os01g37800) (LOC_OS01G37800.1), RIC2 like (LOC_Os06g35814) (LOC_OS06G35814.1)

Reaction 6: Clathrin-mediated endocytosis of PIN protein
Reaction: PIN [plasma membrane] => PIN protein [endosome]
Negative regulators: activated RIC like [cytosol]
Inhibition of clathrin-mediated endocytosis of PIN proteins by activated RIC via F-actin bundling
Where:
  PIN = any of PIN 1 (LOC_OS02G50960) (PIN1A), PIN 1b (LOC_OS11G04190) (PIN1B), PIN 1c (LOC_OS06G12610) (PIN1C), PIN 3a (LOC_OS01G45550) (PIN3A), PIN 4/5b (LOC_OS08G41720) (PIN5C), PIN 9/5 (LOC_OS01G58860) (PIN9), PIN1d (LOC_OS12G04000), PIN3b (LOC_OS05G50140)
  PIN protein = any of PIN 1 (LOC_OS02G50960) (PIN1A), PIN 1b (LOC_OS11G04190) (PIN1B), PIN 1c (LOC_OS06G12610) (PIN1C), PIN 3a (LOC_OS01G45550) (PIN3A), PIN 9/5 (LOC_OS01G58860) (PIN9), PIN1d (LOC_OS12G04000), PIN3b (LOC_OS05G50140), PIN 4/5b (LOC_OS08G41720) (PIN5C)

Reaction 7: IAA efflux
Reaction: IAA/ABP1 [cytosol] + PIN protein [endosome] => ABP1 (LOC_Os12g34460) (Os12g0529400) [cytosol] + PIN/IAA [cytosol]
Activated by: activated RIC like [cytosol]
Where:
  PIN/IAA = complex of PIN protein, IAA

Reaction 8: IAA efflux into nucleus
Reaction: PIN/IAA [cytosol] => IAA [nucleoplasm]

Reaction 9: TIRI-IAA-AUX/IAA interaction (Auxin binds TIR1 and Aux/IAA)
Reaction: IAA + AUX/IAA protein + TIR1/AFB like => TIR1-IAA-AUX/IAA complex
Location: nucleoplasm
Where:
  AUX/IAA protein = any of IAA/AUX (LOC_Os08g01780) (IAA25), IAA/AUX (LOC_Os06g22870) (IAA21), IAA/AUX (LOC_Os06g07040) (IAA20), OsIAA10 - Auxin-responsive Aux/IAA gene family member (LOC_OS02G57250), OsIAA11, OsIAA13, OsIAA17 - Auxin-responsive Aux/IAA gene family member (LOC_OS05G14180), OsIAA18 - Auxin-responsive Aux/IAA gene family member (LOC_OS05G44810), OsIAA19 - Auxin-responsive Aux/IAA gene family member (LOC_OS05G48590), OsIAA2 - Auxin-responsive Aux/IAA gene family member (LOC_OS01G09450), OsIAA27 - Auxin-responsive Aux/IAA gene family member (LOC_OS11G11410), OsIAA3 - Auxin-responsive Aux/IAA gene family member (LOC_OS01G13030), OsIAA30 - Auxin-responsive Aux/IAA gene family member (LOC_OS12G40890), OsIAA4 - Auxin-responsive Aux/IAA gene family member (LOC_OS01G18360), OsIAA5 - Auxin-responsive Aux/IAA gene family member (LOC_OS01G48444), OsIAA7 - Auxin-responsive Aux/IAA gene family member (LOC_OS02G13520), OsIAA8 - Auxin-responsive Aux/IAA gene family member (LOC_OS02G49160), OsIAA9 - Auxin-responsive Aux/IAA gene family member (LOC_OS02G56120)
  TIR1/AFB like = any of AFB like (LOC_Os03g08850), TIR1 (Os05g0150500), AFB like (LOC_Os11g31620) (Os11g0515500), AFB2 (Os04g0395600), AFB like (LOC_Os02g52230)
  TIR1-IAA-AUX/IAA complex = complex of AUX/IAA protein, TIR1/AFB like, IAA

Reaction 10: Ubiquitination and degradation of AUX/IAA
Inputs: TIR1-IAA-AUX/IAA complex
Location: nucleoplasm
Leads to: step 11

Reaction 11: Transcription of Auxin response genes
Outputs: Auxin response gene transcripts
Location: nucleoplasm
Activated by: ARF
Where:
  ARF = any of ARF (LOC_Os11g32110) (ARF23), ARF (LOC_Os10g33940) (ARF22), ARF (LOC_Os06g47150) (ARF18), ARF (LOC_Os06g46410) (ARF17), ARF (LOC_Os06g09660) (ARF16), ARF15, ARF (LOC_Os05g43920) (ARF14), ARF (LOC_Os04g59430) (ARF13), ARF12, ARF (LOC_Os04g56850) (ARF11), ARF3, ARF (LOC_Os01g48060) (ARF2), ARF (LOC_Os01g13520), auxin response factor (LOC_OS01G70270) (ARF4), auxin response factor (LOC_OS12G29520) (ARF24), auxin response factor 7 (LOC_OS02G35140) (ARF7), auxin response factor 9 (LOC_OS04G36054) (ARF9)

Reaction 12: ARF inactivation by AUX/IAA
Reaction: ARF + AUX/IAA protein => AUX/IAA-ARF complex
Location: nucleoplasm
Where:
  AUX/IAA-ARF complex = complex of ARF, AUX/IAA protein

Genes (57): ARF11, ARF12, ARF13, ARF14, ARF15, ARF16, ARF17, ARF18, ARF2, ARF22, ARF23, ARF24, ARF3, ARF4, ARF7, ARF9, IAA10, IAA11, IAA13, IAA17, IAA18, IAA19, IAA2, IAA20, IAA21, IAA25, IAA27, IAA3, IAA30, IAA4, IAA5, IAA7, IAA8, IAA9, LOC_OS01G37800.1, LOC_OS06G35814.1, LOC_Os01g13520, LOC_Os02g52230, LOC_Os02g56580, LOC_Os03g08850, LOC_Os08g05820, LOC_Os10g36390, LOC_Os12g04000, Os03g0328000, Os04g0395600, Os05g0150500, Os11g0515500, Os12g0529400, PIN1A, PIN1B, PIN1C, PIN3A, PIN3B, PIN5C, PIN9, RAC5, RAC6
Oryza sativa Indica Group genes: OsI_21286